Nkx3.1 in Cancers and Stemness
The Role of Nkx3.1 in Cancers and Stemness. Ainsley Mike Antao, et al. Int J Stem Cells. 2021;14(2):168-179. PMC8138659, F2

The activities of Nkx3.1. (A) The role of Nkx3.1 in the IL-6-STAT3 signalling pathway during iPSC in-duction. Nkx3.1 is a target of STAT3, downstream of IL6r activation and is essential during reprogramming. IL-6r deficiency during reprogramming is reported to be rescued by Nkx3.1 alone or in cooperation with STAT3. However, knockdown of STAT3 decreases Nkx3.1 protein level, whereas knockdown of Nkx3.1 blocks iPSC reprogramming (). (B) Nkx3.1 can replace Oct4 in cellular reprogramming, and promotes the generation of iPSCs with a similar efficiency to Oct4.

Candidate Homo sapiens genes, from OCR of the figure and alias matching: STAT3, SOX2, KLF4
